Reaction: 1-tetradecanoyl-2-4,7,10,13,16,19-docosahexaenoyl-sn-glycerol-3-phosphate (MNXM1093523) + choline (MNXM90) = Phosphatidylcholine(14:0/22:6(4Z,7Z,10Z,13Z,16Z,19Z)) (MNXM1093716) + H2O (WATER)
Not balanced or not checked.
Compounds:
- 1-tetradecanoyl-2-4,7,10,13,16,19-docosahexaenoyl-sn-glycerol-3-phosphate (MNXM1093523; biggM:pa140226n3)
- choline (MNXM90; chebi:15354), C5H14NO, charge 1, SMILES C[N+](C)(C)CCO
- Phosphatidylcholine(14:0/22:6(4Z,7Z,10Z,13Z,16Z,19Z)) (MNXM1093716; biggM:pc140226n3)
- H2O (WATER; mnx:WATER), H2O, charge 0, SMILES [H]O[H]

The same reaction in each source database:
- BiGG: Choline C5H14NO + H+ + 1-tetradecanoyl-2-4,7,10,13,16,19-docosahexaenoyl-sn-glycerol-3-phosphate = H2O H2O + Phosphatidylcholine(14:0/22:6(4Z,7Z,10Z,13Z,16Z,19Z))

Names: Phospholipase D (14:0/22:6(4Z,7Z,10Z,13Z,16Z,19Z)) (phosphatidylcholine)

Source identifiers: BiGG PLDPC_MYRS_DHA_c
MetaNetX MNXR162138
